# UDP-alpha-D-glucose:pelargonidin-3-O-beta-D-sambubioside 5-O-glucosyltransferase
KEGG reaction R10293

Equation
Pelargonidin 3-O-beta-D-sambubioside + UDP-glucose <=> Pelargonidin 5-O-beta-D-glucoside 3-O-beta-D-sambubioside + UDP

Compounds
  UDP (C00015, C9H14N2O12P2)
  UDP-glucose (C00029, C15H24N2O17P2)
  Pelargonidin 3-O-beta-D-sambubioside (C20489, C26H29O14)
  Pelargonidin 5-O-beta-D-glucoside 3-O-beta-D-sambubioside (C20492, C32H39O19)

Substrate-product pairs
  UDP / UDP-glucose (RC00005)
  Pelargonidin 3-O-beta-D-sambubioside / Pelargonidin 5-O-beta-D-glucoside 3-O-beta-D-sambubioside (RC00171)

Pathways
  Anthocyanin biosynthesis (map00942)

Enzymes
  anthocyanin 3-O-sambubioside 5-O-glucosyltransferase (EC 2.4.1.295)
